Succinylbenzoyl-CoA (cpd02021) in ModelSEED biochemistry

formula C32H39N7O20P3S, charge -5, mass 967.0; SMILES CC(C)(COP(=O)([O-])OP(=O)([O-])OC[C@H]1O[C@@H](n2cnc3c(N)ncnc32)[C@H](O)[C@@H]1OP(=O)([O-])[O-])[C@@H](O)C(=O)NCCC(=O)NCCSC(=O)CCC(=O)c1ccccc1C(=O)[O-]; InChIKey KVAQAPQXOXTRAE-HSJNEKGZSA-I

Synonyms: 2-(3'-carboxypropionyl)benzoyl-CoA; 2-Succinylbenzoyl-CoA; 2-succinylbenzoyl-CoA; 4-(2'-carboxyphenyl)-4-oxobutyryl-CoA; 4-(2'-carboxyphenyl)-4-oxobutyryl-CoA(5-); 4-(2-Carboxyphenyl)-4-oxobutanoyl-CoA; o-succinylbenzoyl-CoA; O-Succinylbenzoyl-CoA

KEGG C03160; MetaCyc CPD-6972; ChEBI 57364; BiGG sbzcoa

Formed in:
- ATP + CoA + Succinylbenzoate <=> PPi + AMP + Succinylbenzoyl-CoA (rxn02831, EC 6.2.1.26)
- CoA + Spirodilactone => H+ + Succinylbenzoyl-CoA (rxn03755)
- ATP + CoA + Succinylbenzoate <=> ADP + Phosphate + Succinylbenzoyl-CoA (rxn24330, EC 6.2.1.26)
- Succinylbenzoyl-CoA [inside] <=> Succinylbenzoyl-CoA [outside] (rxn31897)
Consumed in:
- Succinylbenzoyl-CoA => CoA + 1-4-Dihydroxy-2-naphthoate (rxn02898, EC 4.1.3.36)
- H+ + Succinylbenzoyl-CoA => H2O + 1,4-Dihydroxy-2-naphthoyl-CoA (rxn05024, EC 4.1.3.36)